Oxamic Acid
Danio rerio, Comparative Toxicogenomics Database, MeSH D010072

Oxamic Acid analog results in decreased expression of mRNA:
- afp4, akr1b1.1, apoa1b, apoa4b.1, apobb.1, apoc2, apoea, apoeb, apom, b4galt1, cax1, ces2a, cfhl2, cry2, dgat2, dhrs13a.2, dysf, fgg, fkbp5, gch2, gngt2b, hmox1a, klf3, klf9, lss, mat1a, nmnat1, oacyl, ponzr3, rbp4, rnasel3, selenop, slc24a4a, slc2a11b, tfa, tfdp2, tmem130, tmx3a, tnni4b.3, ucp2, uraha, xdh (PMID 29458080)

Oxamic Acid analog results in increased expression of mRNA:
- acyp1, ak4, b2m, cd209, cd59a, cox6a2, cthrc1a, cthrc1b, dio3a, dio3b, duoxa, emp3b, epd, ercc3, fosab, fpr1, hbba2, HBZ, igfbp1a, klf5a, nfil3-6, opn1lw1, opn1lw2, phlda2, plp1b, pth1a, rabggta, rcvrn2, reck, serpinh1b, slc16a9a, slc50a1, sox21a, ssuh2.3, thraa, thrb, tmeff1a, tpd52l1, zglp1 (PMID 29458080)
